Glutathione Disulfide
Caenorhabditis elegans, Comparative Toxicogenomics Database, MeSH D019803

Effects on cell and tissue processes:
- GSR-1 protein affects the reaction [[juglone results in increased detection of oxidative stress] which results in increased abundance of Glutathione Disulfide], in Body Regions (PMID 23593298)
- [juglone results in increased detection of oxidative stress] which results in increased abundance of Glutathione Disulfide, in Body Regions (PMID 23593298)
